Caption: . Synergistic Mechanism of the HSYA Together with Lexiscan (Lex) in CIR Injury Treatment; The FDA-Approved Adenosine Receptor Agonist Lex Could Transiently Increase the BBB Permeability by Inhibiting the Expression of P-gp on the BBB Paracellular Pathway, Which Would Promote HSYA to Accumulate in the Brain; for the Investigation of HSYA in the Mechanisms on Pyroptosis, the Expression of NLRP3, ASC, Caspase-1, and GSDMD Was Selected as the Index for Detection; More Than That, the Effect of HSYA on the Activation of the NF-κB Signaling Pathway Was Also Studied in This Study; the Release of Pro-inflammatory Factors Could Be Prevented by the Inhibition of Pyroptosis and Apoptosis Activation; in Conclusion, the Improvement of Pharmacodynamics and Drug Defects Would Further Promote the Clinical Application of HSYA.
Paper: Hydroxysafflor Yellow A Together with Blood–Brain Barrier Regulator Lexiscan for Cerebral Ischemia Reperfusion Injury Treatment. Liwei Tan, et al. ACS Omega. 2020 Aug 4;5(30):19151-19164. PMC7408215, S1
Pathway figure: Hydroxysafflor Yellow A Together with Blood–Brain Barrier Regulator Lexiscan for Cerebral Ischemia Reperfusion Injury Treatment
